MMV693183
Type: synthetic organic

Targets:
Plasmodium falciparum acetyl-CoA synthetase (pIC50 8.6; plasmodium falciparum nf54; SYBR Green incorporation (72h assay))
Plasmodium falciparum acetyl-CoA synthetase (pIC50 8.1; plasmodium falciparum nf54)
Plasmodium falciparum acetyl-CoA synthetase (pIC50 8.6; plasmodium falciparum; SYBR Green assay; PMID 35444200)